MNXR157048: Modeling: exchange reaction, photon absorption (660nm-680nm)

Reaction: Photon (660nm-680nm) [side 1] = Photon (660nm-680nm) [side 2]
Mass and charge balanced. Transport between compartments.
Compounds:
- Photon (660nm-680nm) (MNXM1093993; biggM:photon670)

The same reaction in each source database:
- BiGG EX_photon670_e (Modeling: exchange reaction, photon absorption (660nm-680nm)): Photon (660nm-680nm) [model boundary] = Photon (660nm-680nm) [extracellular]
